7-oxozeanol
Rattus norvegicus, Comparative Toxicogenomics Database, MeSH C505734

Interactions in context:
- 7-oxozeanol inhibits the reaction [Phosphocreatine inhibits the reaction [Doxorubicin results in increased cleavage of CASP3 protein]] (PMID 34358621)
- 7-oxozeanol promotes the reaction [Doxorubicin results in increased cleavage of CASP3 protein] (PMID 34358621)
- 7-oxozeanol inhibits the reaction [Phosphocreatine inhibits the reaction [Doxorubicin results in decreased expression of MAP3K7 protein]] (PMID 34358621)
- 7-oxozeanol promotes the reaction [Doxorubicin results in decreased expression of MAP3K7 protein] (PMID 34358621)
- 7-oxozeanol promotes the reaction [Doxorubicin results in increased expression of RIPK3 protein] (PMID 34358621)

Effects on cell and tissue processes:
- 7-oxozeanol promotes the reaction [Doxorubicin results in decreased cellular metabolic process], in Embryo, Mammalian, Heart Ventricles, Cell Line (PMID 34358621)
